EC 2.3.1.48: histone acetyltransferase (BRENDA) (part 9 of 26)

Inhibitors (-) (continued):
- 2-fluoro-6-methoxy-N'-(3-methyl-5-(1H-pyrazol-1-yl)benzoyl)benzenesulfonohydrazide; Homo sapiens [Priebbenow 2020]
- 2-fluoro-N'-(2-fluoro-5-methyl-3-(1H-pyrazol-1-yl)benzoyl)benzenesulfonohydrazide; Homo sapiens [Priebbenow 2020]
- 2-fluoro-N'-(2-fluoro-5-methyl-3-(pyridin-2-yl)benzoyl)benzenesulfonohydrazide; Homo sapiens [Priebbenow 2020]
- 2-fluoro-N'-(2-phenylisonicotinoyl)benzenesulfonohydrazide; Homo sapiens [Priebbenow 2020]
- 2-fluoro-N'-(3-(3-methyl-1H-pyrazol-1-yl)benzoyl)benzenesulfonohydrazide; Homo sapiens [Priebbenow 2020]
- 2-fluoro-N'-(3-(4-fluoro-1H-pyrazol-1-yl)-5-methylbenzoyl)benzenesulfonohydrazide; Homo sapiens [Priebbenow 2020]
- 2-fluoro-N'-(3-(4-fluoro-1H-pyrazol-1-yl)benzoyl)benzenesulfonohydrazide; Homo sapiens [Priebbenow 2020]
- 2-fluoro-N'-(3-(4-methyl-1H-pyrazol-1-yl)benzoyl)benzenesulfonohydrazide; Homo sapiens [Priebbenow 2020]
- 2-fluoro-N'-(3-(furan-2-yl)benzoyl)benzenesulfonohydrazide; Homo sapiens [Priebbenow 2020]
- 2-fluoro-N'-(3-(pyridin-2-yl)benzoyl)benzenesulfonohydrazide; Homo sapiens [Priebbenow 2020]
- 2-fluoro-N'-(3-(thiophen-2-yl)benzoyl)benzenesulfonohydrazide; Homo sapiens [Priebbenow 2020]
- 2-fluoro-N'-(3-(thiophen-3-yl)benzoyl)benzenesulfonohydrazide; Homo sapiens [Priebbenow 2020]
- 2-fluoro-N'-(3-fluoro-5-(1H-pyrazol-1-yl)benzoyl)-3-methoxybenzenesulfonohydrazide; Homo sapiens [Priebbenow 2020]
- 2-fluoro-N'-(3-fluoro-5-(1H-pyrazol-1-yl)benzoyl)-4-methoxybenzenesulfonohydrazide; Homo sapiens [Priebbenow 2020]
- 2-fluoro-N'-(3-fluoro-5-(1H-pyrazol-1-yl)benzoyl)-5-hydroxybenzenesulfonohydrazide; Homo sapiens [Priebbenow 2020]
- 2-fluoro-N'-(3-fluoro-5-(1H-pyrazol-1-yl)benzoyl)-5-methoxybenzenesulfonohydrazide; Homo sapiens [Priebbenow 2020]
- 2-fluoro-N'-(3-fluoro-5-(2H-1,2,3-triazol-2-yl)benzoyl)benzenesulfonohydrazide; Homo sapiens [Priebbenow 2020]
- 2-fluoro-N'-(3-fluoro-5-(3-methyl-1H-pyrazol-1-yl)benzoyl)benzenesulfonohydrazide; Homo sapiens [Priebbenow 2020]
- 2-fluoro-N'-(3-fluoro-5-(4-methyl-1H-pyrazol-1-yl)benzoyl)benzenesulfonohydrazide; Homo sapiens [Priebbenow 2020]
- 2-fluoro-N'-(3-fluoro-5-(5-methyl-1H-pyrazol-1-yl)benzoyl)benzenesulfonohydrazide; Homo sapiens [Priebbenow 2020]
- 2-fluoro-N'-(3-fluoro-5-(pyridin-2-yl)benzoyl)-3-hydroxybenzenesulfonohydrazide; Homo sapiens [Priebbenow 2020]
- 2-fluoro-N'-(3-fluoro-5-(pyridin-2-yl)benzoyl)benzenesulfonohydrazide (competes with Ac-CoA by binding to the Ac-CoA binding site); Homo sapiens [Priebbenow 2020]
- 2-fluoro-N'-(3-iodobenzoyl)benzenesulfonohydrazide; Homo sapiens [Priebbenow 2020]
- 2-fluoro-N'-(3-isobutoxybenzoyl)benzenesulfonohydrazide; Homo sapiens [Priebbenow 2020]
- 2-fluoro-N'-(3-isopropoxybenzoyl)benzenesulfonohydrazide; Homo sapiens [Priebbenow 2020]
- 2-fluoro-N'-(3-isopropylbenzoyl)benzenesulfonohydrazide; Homo sapiens [Priebbenow 2020]
- 2-fluoro-N'-(3-methoxy-5-(1H-pyrazol-1-yl)benzoyl)-benzenesulfonohydrazide; Homo sapiens [Priebbenow 2020]
- 2-fluoro-N'-(3-methoxy-5-(1H-pyrazol-1-yl)benzoyl)benzenesulfonohydrazide; Homo sapiens [Priebbenow 2020]
- 2-fluoro-N'-(3-methoxy-5-(3-methyl-1H-pyrazol-1-yl)benzoyl)benzenesulfonohydrazide; Homo sapiens [Priebbenow 2020]
- 2-fluoro-N'-(3-methoxy-5-(pyrimidin-2-yl)benzoyl)-benzenesulfonohydrazide; Homo sapiens [Priebbenow 2020]
- 2-fluoro-N'-(3-methyl-5-(1H-pyrazol-1-yl)benzoyl)benzenesulfonohydrazide; Homo sapiens [Priebbenow 2020]
- 2-fluoro-N'-(3-methyl-5-(2H-1,2,3-triazol-2-yl)benzoyl)benzenesulfonohydrazide; Homo sapiens [Priebbenow 2020]
- 2-fluoro-N'-(3-methyl-5-(3-methyl-1H-pyrazol-1-yl)benzoyl)benzenesulfonohydrazide; Homo sapiens [Priebbenow 2020]
- 2-fluoro-N'-(3-methyl-5-(4-methyl-1H-pyrazol-1-yl)benzoyl)benzenesulfonohydrazide; Homo sapiens [Priebbenow 2020]
- 2-fluoro-N'-(3-methyl-5-(5-methyl-1H-pyrazol-1-yl)benzoyl)benzenesulfonohydrazide; Homo sapiens [Priebbenow 2020]
- 2-fluoro-N'-(3-methylbenzoyl)benzenesulfonohydrazide; Homo sapiens [Priebbenow 2020]
- 2-fluoro-N'-(3-propoxybenzoyl)benzenesulfonohydrazide; Homo sapiens [Priebbenow 2020]
- 2-fluoro-N'-(3-propylbenzoyl)benzenesulfonohydrazide; Homo sapiens [Priebbenow 2020]
- 2-fluoro-N'-(4-fluoro-5-methyl-[1,1'-biphenyl]-3-carbonyl)benzenesulfonohydrazide; Homo sapiens [Priebbenow 2020]
- 2-fluoro-N'-(5-fluoro-[1,1'-biphenyl]-3-carbonyl)-3-hydroxybenzenesulfonohydrazide; Homo sapiens [Priebbenow 2020]
- 2-fluoro-N'-(5-fluoro-[1,1'-biphenyl]-3-carbonyl)-4-hydroxybenzenesulfonohydrazide; Homo sapiens [Priebbenow 2020]
- 2-fluoro-N'-(5-fluoro-[1,1'-biphenyl]-3-carbonyl)-4-methoxybenzenesulfonohydrazide; Homo sapiens [Priebbenow 2020]
- 2-fluoro-N'-(5-phenylnicotinoyl)benzenesulfonohydrazide; Homo sapiens [Priebbenow 2020]
- 2-fluoro-N'-(6-phenylpicolinoyl)benzenesulfonohydrazide; Homo sapiens [Priebbenow 2020]
- 2-fluoro-N'-(naphthalene-2-sulfonyl)benzohydrazide (CTx-0124143); Homo sapiens [Huang 2019]
- 2-fluoro-N'-(naphthalene-2-sulfonyl)benzohydrazide (i.e. CTX-0124143, a reversible Ac-CoA-competitive inhibitor of KAT6A); Homo sapiens [Priebbenow 2020]
- 2-fluoro-N'-(phenylsulfonyl)benzohydrazide; Mus musculus [Leaver 2019]
- 2-fluoro-N'-[(3-fluorophenyl)sulfonyl]benzohydrazide; Mus musculus [Leaver 2019]
- 2-fluoro-N'-[[3-(trifluoromethyl)phenyl]sulfonyl]benzohydrazide; Mus musculus [Leaver 2019]
- 2-hydroxy-5-nonylbenzoic acid; Homo sapiens [Huang 2019]
- 2-hydroxy-5-pentadecylbenzoic acid (85% inhibition at 0.05 mM); Homo sapiens [Wapenaar 2015]
- 2-hydroxy-5-pentylbenzoic acid; Homo sapiens [Wapenaar 2015]
- 2-hydroxy-5-tetradecylbenzoic acid; Homo sapiens [Huang 2019]
- 2-hydroxy-6-(11-hydroxyundecyl)benzoic acid; Homo sapiens [Wapenaar 2015, Huang 2019]
- 2-hydroxy-6-(5-hydroxypentyl)benzoic acid; Homo sapiens [Wapenaar 2015]
- 2-hydroxy-6-[(8E,11E)-pentadeca-8,11,14-trienyl]benzoic acid; Plasmodium falciparum [Kumar 2017]
- 2-hydroxy-6-[(E)-pentadec-8-enyl]benzoic acid; Plasmodium falciparum [Kumar 2017]
- 2-hydroxy-6-[(Z)-2-[4-(pentyloxy)phenyl]ethenyl]benzoic acid; Homo sapiens [Huang 2019]
- 2-hydroxy-6-nonylbenzoic acid; Homo sapiens [Huang 2019]
- 2-hydroxy-6-pentadecylbenzoic acid; Plasmodium falciparum [Kumar 2017]
- 2-hydroxy-6-pentadecylbenzoic acid (i.e. anacardic acid, 97% inhibition at 0.05 mM); Homo sapiens [Wapenaar 2015]
- 2-hydroxy-6-tetradecylbenzoic acid; Homo sapiens [Huang 2019]
- 2-hydroxy-N'-(naphthalen-2-ylsulfonyl)benzohydrazide; Mus musculus [Leaver 2019]
- 2-pentylisothiazol-3(2H)-one; Homo sapiens [Dekker 2009]
- 2-phenyl-5-(trityloxymethyl)isothiazol-3(2H)-one; Homo sapiens [Gorsuch 2009]
- 2-phenylisothiazol-3(2H)-one; Homo sapiens [Gorsuch 2009]
- 2-sulfanylidene-6-tridecyl-2,3-dihydropyrimidin-4(1H)-one; Homo sapiens [Huang 2019]
- 2-tert-butyl-5-(dodecylthio)isothiazol-3(2H)-one-1-oxide; Homo sapiens [Ghizzoni 2009]
- 2-tert-butyl-5-chloroisothiazol-3(2H)-one 1-oxide; Homo sapiens [Ghizzoni 2009]
- 2-tridecylmalonate (inhibition of the acetylation of histone H3 residuesK9/K18, being practically inactive in all the other assays); Homo sapiens [Milite 2011]
- 2-undecylmalonate (compound exhibits a significant inhibition of the acetylation of almost any lysine residue explored, with the sole exception of residue K8 of H4. Compound reduces the level of K5Ac of H4 and, more markedly, K16Ac of H4); Homo sapiens [Milite 2011]
- 3'-chloro-N'-(phenylsulfonyl)biphenyl-3-carbohydrazide; Mus musculus [Leaver 2019]
- 3'-cyano-N'-(phenylsulfonyl)biphenyl-3-carbohydrazide; Mus musculus [Leaver 2019]
- 3'-fluoro-N'-(phenylsulfonyl)biphenyl-3-carbohydrazide; Mus musculus [Leaver 2019]
- 3'-methoxy-N'-(phenylsulfonyl)biphenyl-3-carbohydrazide; Mus musculus [Leaver 2019]
- 3'-O-(4-benzoylbenzoyl)adenosine 5'-triphosphate (ZINC65731330); Plasmodium falciparum [Kumar 2017]
- 3,3'-[(2-oxocyclohexane-1,3-diylidene)di(E)methanylylidene]dibenzonitrile; Homo sapiens [Huang 2019]
- 3-(2-(2-fluorobenzoyl)hydrazinylsulfono)benzamide; Mus musculus [Leaver 2019]
- 3-(Z)-(benzylsulfanyl)propenoic acid; Homo sapiens [Gorsuch 2009]
- 3-(Z)-(benzylsulfinyl)-2-N-(4-dimethylaminoanilino)-propenamide; Homo sapiens [Gorsuch 2009]
- 3-(Z)-(benzylsulfinyl)-2-N-(4-morpholinoanilino)-propenamide; Homo sapiens [Gorsuch 2009]
- 3-(Z)-(benzylsulfinyl)-N-(2-pyridyl)propenamide; Homo sapiens [Gorsuch 2009]
- 3-(Z)-(benzylsulfinyl)-N-(3-pyridyl)propenamide; Homo sapiens [Gorsuch 2009]
- 3-(Z)-(benzylsulfinyl)-N-(4-pyridyl)propenamide; Homo sapiens [Gorsuch 2009]
- 3-[(1E)-1-[2-[4-(4-chlorophenyl)-1,3-thiazol-2-yl]hydrazinylidene]ethyl]-2H-1-benzopyran-2-one; Homo sapiens [Carradori 2014]
- 3-[(1Z)-1-[(3E)-3-[2-[4-(4-chlorophenyl)-1,3-thiazol-2-yl]hydrazinylidene]cyclopentylidene]ethyl]-2H-1-benzopyran-2-one; Homo sapiens [Huang 2019]
- 3-[(E)-[2-[4-(4-chlorophenyl)-1,3-thiazol-2-yl]hydrazinylidene]methyl]-2,3-dihydro-1H-indole; Homo sapiens [Carradori 2014]
- 3-[(Z)-[(3E)-3-[2-[4-(4-chlorophenyl)-1,3-thiazol-2-yl]hydrazinylidene]cyclopentylidene]methyl]-1H-indole; Homo sapiens [Huang 2019]
- 3-[2-(pentadecanoylamino)benzamido]benzoic acid; Homo sapiens [Huang 2019]
- 3-[2-(tridecanoylamino)benzamido]benzoic acid; Homo sapiens [Huang 2019]
- 3-[2-[(2E)-2-(3-methylcyclopentylidene)hydrazinyl]-1,3-thiazol-4-yl]-2H-1-benzopyran-2-one; Homo sapiens [Huang 2019]
- 3-[2-[(2Z)-2-(3-methylcyclopentylidene)hydrazinyl]-1,3-thiazol-4-yl]-2H-1-benzopyran-2-one; Homo sapiens [Carradori 2014]
- 3-[2-[2-(propan-2-ylidene)hydrazinyl]-1,3-thiazol-4-yl]-2H-1-benzopyran-2-one; Homo sapiens [Carradori 2014]
- 3-amino-N'-(2-fluorobenzoyl)benzenesulfonohydrazide; Mus musculus [Leaver 2019]
- 3-bromo-N'-(3-ethoxybenzoyl)-2-fluorobenzenesulfonohydrazide; Homo sapiens [Priebbenow 2020]
- 3-chloro-N'-(2-fluorobenzoyl)benzenesulfonohydrazide; Mus musculus [Leaver 2019]
- 3-chloro-N'-(naphthalen-2-ylsulfonyl)benzohydrazide; Mus musculus [Leaver 2019]
- 3-cyano-N'-(2-fluorobenzoyl)benzenesulfonohydrazide; Mus musculus [Leaver 2019]
- 3-fluoro-N'-(2-fluorobenzene-1-sulfonyl)-5-(1H-pyrazol-1-yl)benzohydrazide; Homo sapiens [Priebbenow 2020]
- 3-fluoro-N'-(2-fluorobenzene-1-sulfonyl)-5-(furan-2-yl)benzohydrazide; Homo sapiens [Priebbenow 2020]
- 3-fluoro-N'-(2-fluorobenzene-1-sulfonyl)-5-(pyrimidin-2-yl)benzohydrazide; Homo sapiens [Priebbenow 2020]
- 3-fluoro-N'-(2-fluorobenzoyl)benzenesulfonohydrazide; Mus musculus [Leaver 2019]
- 3-methyl-N'-(naphthalen-2-ylsulfonyl)benzohydrazide; Mus musculus [Leaver 2019]
- 3-pentadecylidenepentane-2,4-dione (inhibition of the acetylation of histone H3 residuesK9/K14, being practically inactive in all the other assays); Homo sapiens [Milite 2011]
- 3-quinolinecarboxylic acid ethyl ester (effects in vivo, inhibitory effect on the transcription is not fully GCN5-specific, overview); Saccharomyces cerevisiae [Mai 2006]
- 3-quinolinecarboxylic acid ethyl ester (effects in vivo, overview); Homo sapiens [Mai 2006]
- 3-Z-benzylsulfanyl-4-trityloxy-but-2-enoic acid phenylamide; Homo sapiens [Gorsuch 2009]
- 3-Z-benzylsulfinyl-4-trityloxy-but-2-enoic acid phenylamide; Homo sapiens [Gorsuch 2009]
- 4'-chloro-N'-(phenylsulfonyl)biphenyl-3-carbohydrazide; Mus musculus [Leaver 2019]
- 4'-cyano-N'-(phenylsulfonyl)biphenyl-3-carbohydrazide; Mus musculus [Leaver 2019]
- 4'-fluoro-N'-(phenylsulfonyl)biphenyl-3-carbohydrazide; Mus musculus [Leaver 2019]
- 4'-methoxy-N'-(phenylsulfonyl)biphenyl-3-carbohydrazide; Mus musculus [Leaver 2019]
- 4,4'-(2-hydroxycyclohexane-1,3-diylidene)bis(methanylylidene)-bis(2-bromophenol) (12.5% residual activity at 0.1 mM); Homo sapiens [Madia 2017]
- 4,5-dichloro-2-ethylisothiazol-3(2H)-one; Homo sapiens [Ghizzoni 2009]
- 4,5-dichloro-2-ethylisothiazol-3(2H)-one-1-oxide; Homo sapiens [Ghizzoni 2009]
- 4-((5-(4,5-dimethyl-2-nitrophenyl)furan-2-yl)methylene)-5-methyl-2-(4- (methylsulfonyl) phenyl)-2,4-dihydro-3H-pyrazol-3-one; Homo sapiens [Liu 2019b]
- 4-((5-(4,5-dimethyl-2-nitrophenyl)furan-2-yl)methylene)-5-methyl-2-(4-(methylsulfonyl)phenyl)-2,4-dihydro-3H-pyrazol-3-one; Homo sapiens [Liu 2019b]
- 4-(3-cyclopropyl-4-((5-(4,5-dimethyl-2-(trifluoromethyl)phenyl)thiophen- 2-yl)methylene)-5-oxo-4,5-dihydro-1H-pyrazol-1-yl)benzoic acid; Homo sapiens [Liu 2019b]
- 4-(3-cyclopropyl-4-((5-(4,5-dimethyl-2-nitrophenyl)furan-2-yl)methylene)-5-oxo-4,5-dihydro-1H-pyrazol-1-yl)benzoic acid; Homo sapiens [Liu 2019b]
- 4-(3-methyl-4-((5-(2-nitrophenyl)furan-2-yl)methylene)-5-oxo-4,5-dihydro-1H-pyrazol-1-yl)benzoic acid; Homo sapiens [Liu 2019b]
- 4-(3-methyl-5-oxo-4-((5-(2-(trifluoromethoxy)phenyl)furan-2-yl)methylene)-4,5-dihydro-1H-pyrazol-1-yl)benzoic acid; Homo sapiens [Liu 2019b]
- 4-(3-methyl-5-oxo-4-((5-(3-oxo-2,3-dihydro-1H-inden-4-yl)furan-2-yl)methylene)-4,5-dihydro-1H-pyrazol-1-yl)benzoic acid; Homo sapiens [Liu 2019b]
- 4-(3-oxo-1,2-benzothiazol-2(3H)-yl)butanoic acid; Homo sapiens [Huang 2019]
- 4-(4-((2-(4,5-dimethyl-2-nitrophenyl)thiazol-5-yl)methylene)-3-methyl-5-oxo-4,5-dihydro-1H-pyrazol-1-yl)benzoic acid; Homo sapiens [Liu 2019b]
- 4-(4-((5-(2-(difluoromethyl)phenyl)furan-2-yl)methylene)-3-methyl-5-oxo-4,5-dihydro-1H-pyrazol-1-yl)benzoic acid; Homo sapiens [Liu 2019b]
- 4-(4-((5-(2-(dimethylphosphoryl)phenyl)furan-2-yl)methylene)-3-methyl-5-oxo-4,5-dihydro-1H-pyrazol-1-yl)benzoic acid; Homo sapiens [Liu 2019b]
- 4-(4-((5-(4,5-dimethyl-2-(trifluoromethyl)phenyl)furan-2-yl)methylene)-3-methyl-5-oxo-4,5-dihydro-1H-pyrazol-1-yl)benzoic acid; Homo sapiens [Liu 2019b]
- 4-(4-((5-(4,5-dimethyl-2-nitrophenyl)-1H-pyrrol-2-yl)methylene)-3-methyl-5-oxo-4, 5-dihydro-1H-pyrazol-1-yl)benzoic acid; Homo sapiens [Liu 2019b]
- 4-(4-((5-(4,5-dimethyl-2-nitrophenyl)furan-2-yl)methylene)-2,5-dioxoimidazolidin-1-yl)benzoic acid; Homo sapiens [Liu 2019b]
- 4-(4-((5-(4,5-dimethyl-2-nitrophenyl)furan-2-yl)methylene)-3-ethyl-5-oxo-4,5-dihydro-1H-pyrazol-1-yl)benzoic acid; Homo sapiens [Liu 2019b]
- 4-(4-((5-(4,5-dimethyl-2-nitrophenyl)furan-2-yl)methylene)-3-methyl-5-oxo-4,5-dihydro-1H-pyrazol-1-yl)benzoic acid (C646, selective inhibitor); Homo sapiens [Liu 2019b]
- 4-(4-((5-(4,5-dimethyl-2-nitrophenyl)furan-2-yl)methylene)-3-methyl-5-oxo-4,5-dihydro-1H-pyrazol-1-yl)benzonitrile; Homo sapiens [Liu 2019b]
- 4-(4-((5-(4,5-dimethyl-2-nitrophenyl)thiophen-2-yl)methylene)-3-methyl-5-oxo-4,5-dihydro-1H-pyrazol-1-yl)benzoic acid; Homo sapiens [Liu 2019b]
- 4-(4-(1-(5-(4,5-dimethyl-2-nitrophenyl)furan-2-yl)ethylidene)-3-methyl-5-oxo-4,5-dihydro-1H-pyrazol-1-yl)benzoic acid; Homo sapiens [Liu 2019b]
- 4-(4-(2-((4,5-dimethyl-2-nitrophenyl)amino)-2-oxoethyl)-3-methyl-5-oxo-4,5-dihydro-1H-pyrazol-1-yl)benzoic acid; Homo sapiens [Liu 2019b]
- 4-(4-(3-((4,5-dimethyl-2-nitrophenyl)amino)-3-oxopropyl)-3-methyl-5-oxo-4,5-dihydro-1H-pyrazol-1-yl)benzoic acid; Homo sapiens [Liu 2019b]
- 4-(4-bromophenyl)-2-[2-(propan-2-ylidene)hydrazinyl]-1,3-thiazole; Homo sapiens [Carradori 2014, Huang 2019]
- 4-(4-chlorophenyl)-2-(2-cyclopentylidenehydrazinyl)-1,3-thiazole; Homo sapiens [Liu 2019b]
- 4-(4-chlorophenyl)-2-(2-cyclopentylidenehydrazinyl)-1,3-thiazole (CPTH2); Homo sapiens [Huang 2019]
- 4-(4-chlorophenyl)-2-[(2E)-2-(3-cyclooctylcyclopentylidene)hydrazinyl]-1,3-thiazole; Homo sapiens [Huang 2019]
- 4-(4-chlorophenyl)-2-[(2E)-2-(3-methylcyclopentylidene)hydrazinyl]-1,3-thiazole (CPTH6); Homo sapiens [Huang 2019]
- 4-(4-chlorophenyl)-2-[(2E)-2-[(3Z)-3-(1-cyclohexylethylidene)cyclopentylidene]hydrazinyl]-1,3-thiazole; Homo sapiens [Huang 2019]
- 4-(4-chlorophenyl)-2-[(2E)-2-[(3Z)-3-(4,4-dimethylcyclohex-2-en-1-ylidene)cyclopentylidene]hydrazinyl]-1,3-thiazole; Homo sapiens [Huang 2019]
- 4-(4-chlorophenyl)-2-[(2E)-2-[(3Z)-3-[1-(1,3-thiazol-2-yl)ethylidene]cyclopentylidene]hydrazinyl]-1,3-thiazole; Homo sapiens [Huang 2019]
- 4-(4-chlorophenyl)-2-[(2E)-2-[1-(1,3-thiazol-2-yl)ethylidene]hydrazinyl]-1,3-thiazole; Homo sapiens [Carradori 2014]
- 4-(4-chlorophenyl)-2-[(2E)-2-[3-(propan-2-ylidene)cyclopentylidene]hydrazinyl]-1,3-thiazole; Homo sapiens [Huang 2019]
- 4-(4-chlorophenyl)-2-[2-(propan-2-ylidene)hydrazinyl]-1,3-thiazole; Homo sapiens [Carradori 2014]
- 4-(4-nitrophenyl)-2-[2-(propan-2-ylidene)hydrazinyl]-1,3-thiazole; Homo sapiens [Huang 2019]
- 4-(5-((5-(4,5-dimethyl-2-nitrophenyl)furan-2-yl)methylene)-2,4- dioxothiazolidin-3-yl)benzoic acid; Homo sapiens [Liu 2019b]
- 4-(5-(4,5-dimethyl-2-nitrobenzoyl)-1H-indazol-1-yl)benzoic acid; Homo sapiens [Liu 2019b]
- 4-(5-(4,5-dimethyl-2-nitrobenzoyl)-1H-indol-1-yl)benzoic acid; Homo sapiens [Liu 2019b]
- 4-(5-(4,5-dimethyl-2-nitrobenzyl)-1H-indazol-1-yl)benzoic acid; Homo sapiens [Liu 2019b]
- 4-([(2E)-2-cyano-3-[5-(4,5-dimethyl-2-nitrophenyl)furan-2-yl]prop-2-enoyl]amino)benzoic acid; Homo sapiens [Liu 2019b]
- 4-([4-[3-(methoxycarbonyl)-2,7,7-trimethyl-5-oxo-1,4,5,6,7,8-hexahydroquinolin-4-yl]phenoxy]methyl)benzoic acid; Homo sapiens [Huang 2019]
- 4-(aminoacetyl)-N-benzyl-2-methyl-3,4-dihydro-2H-1,4-benzothiazine-7-sulfonamide; Homo sapiens [Huang 2019]
- 4-[(4Z)-4-[[5-(4,5-dimethyl-2-nitrophenyl)furan-2-yl]methylidene]-3-methyl-5-oxo-4,5-dihydro-1H-pyrazol-1-yl]-N-(prop-2-yn-1-yl)benzamide i.e. C646-yne, docking study and protein interaction analysis, formation of a stable C646-cysteine adducts. The major targets of C646-yne reactivity are abundant cellular proteins containing reactive cysteine residues; Homo sapiens [Shrimp 2016]
- 4-[(4Z)-4-[[5-(4,5-dimethyl-2-nitrophenyl)furan-2-yl]methylidene]-3-methyl-5-oxo-4,5-dihydro-1H-pyrazol-1-yl]benzoic acid i.e. C646, inhibits the lysine acetyltransferases (KATs) p300 and CBP and represents a very potent and selective small molecule KAT inhibitor, docking study and protein interaction analysis. The pyrazolone-furan of C646 is an electrophilic chemotype capable of irreversible protein reactivity; Homo sapiens [Shrimp 2016]
- 4-[2-(pentadecanoylamino)benzamido]benzoic acid; Homo sapiens [Huang 2019]
- 4-[2-(tridecanoylamino)benzamido]benzoic acid; Homo sapiens [Huang 2019]
- 4-[4-(3,4-dicarboxybenzamido)phenoxy]benzene-1,2-dicarboxylic acid (ZINC03143991); Plasmodium falciparum [Kumar 2017]
- 4-[4-(3,4-dimethylbenzamido)phenoxy]benzene-1,2-dicarboxylic acid; Plasmodium falciparum [Kumar 2017]
- 4-[4-(3-methylbenzamido)phenoxy]benzene-1,2-dicarboxylic acid (ZINC09694266); Plasmodium falciparum [Kumar 2017]
- 4-[[(4-methoxybenzene-1-sulfonyl)oxy]imino]-2,6-dimethylcyclohexa-2,5-dien-1-one (L002); Homo sapiens [Huang 2019]
- 4-[[2,6-dibromo-4-(3,3,6,6-tetramethyl-1,8-dioxo-1,2,3,4,5,6,7,8,9,10-decahydroacridin-9-yl)phenoxy]methyl]benzoic acid (DC-G16-11); Homo sapiens [Huang 2019]
- 4-[[2,6-dichloro-4-(1,8-dioxo-1,2,3,4,5,6,7,8,9,10-decahydroacridin-9-yl)phenoxy]methyl]benzoic acid; Homo sapiens [Huang 2019]
- 4-[[2-bromo-4-(3,3,6,6-tetramethyl-1,8-dioxo-1,2,3,4,5,6,7,8,9,10-decahydroacridin-9-yl)phenoxy]methyl]benzoic acid; Homo sapiens [Huang 2019]
- 4-[[4-(1,8-dioxo-1,2,3,4,5,6,7,8,9,10-decahydroacridin-9-yl)-2-methoxyphenoxy]methyl]benzoic acid; Homo sapiens [Huang 2019]
- 4-[[4-(3-cyano-2-methyl-5-oxo-1,4,5,6,7,8-hexahydroquinolin-4-yl)phenoxy]methyl]benzoic acid; Homo sapiens [Huang 2019]
- 4-[[4-(8-oxo-7,8,9,10,11,12-hexahydrobenzo[c]acridin-7-yl)phenoxy]methyl]benzoic acid; Homo sapiens [Huang 2019]
- 4-acetyl-2-methyl-3,4-dihydro-2H-1,4-benzothiazine-7-sulfonamide; Homo sapiens [Huang 2019]
- 4-acetyl-2-methyl-N-(morpholin-4-yl)-3,4-dihydro-2H-1,4-benzothiazine-7-sulfonamide; Homo sapiens [Huang 2019, Liu 2019b]
- 4-acetyl-2-methyl-N-phenyl-3,4-dihydro-2H-1,4-benzothiazine-7-sulfonamide; Homo sapiens [Huang 2019]
- 4-acetyl-2-methyl-N-propyl-3,4-dihydro-2H-1,4-benzothiazine-7-sulfonamide; Homo sapiens [Huang 2019]
- 4-acetyl-N,N-dibenzyl-2-methyl-3,4-dihydro-2H-1,4-benzothiazine-7-sulfonamide; Homo sapiens [Huang 2019]
- 4-acetyl-N-[(3-bromophenyl)methyl]-2-methyl-3,4-dihydro-2H-1,4-benzothiazine-7-sulfonamide; Homo sapiens [Huang 2019]
- 4-acetyl-N-[(4-methoxyphenyl)methyl]-2-methyl-3,4-dihydro-2H-1,4-benzothiazine-7-sulfonamide; Homo sapiens [Huang 2019]
- 4-acetyl-N-benzyl-2-methyl-3,4-dihydro-2H-1,4-benzothiazine-7-sulfonamide; Homo sapiens [Huang 2019]
- 4-acetyl-N-cyclohexyl-2-methyl-3,4-dihydro-2H-1,4-benzothiazine-7-sulfonamide; Homo sapiens [Huang 2019]
- 4-amino-1-naphthol (4A1N); Homo sapiens [Fiorentino 2018]
- 4-amino-N'-(2-fluorobenzoyl)benzenesulfonohydrazide; Mus musculus [Leaver 2019]
- 4-azidomethyl-2-phenyl-isothiazol-3(2H)-one; Homo sapiens [Gorsuch 2009]
- 4-bromomethyl-2-phenylisothiazol-3(2H)-one; Homo sapiens [Gorsuch 2009]
- 4-butoxy-N'-(naphthalen-2-ylsulfonyl)benzohydrazide; Mus musculus [Leaver 2019]
- 4-chloro-N'-(naphthalen-2-ylsulfonyl)benzohydrazide; Mus musculus [Leaver 2019]
- 4-cyano-N'-(2-fluorobenzoyl)benzenesulfonohydrazide; Mus musculus [Leaver 2019]
- 4-hydroxy-2-methylquinoline-3-carboxylic acid; Homo sapiens [Mai 2009, Huang 2019]
- 4-hydroxy-2-pentadecylquinoline-3-carboxylic acid; Homo sapiens [Mai 2009]
- 4-hydroxy-2-pentylquinoline-3-carboxylate (effects in vivo, overview, in vitro clear reduction of the acetylation extents of both histone H3 and alpha-tubulin at 0.1 mM); Homo sapiens [Mai 2006]
- 4-hydroxy-2-pentylquinoline-3-carboxylic acid; Saccharomyces cerevisiae, Homo sapiens [Mai 2006, Mai 2009, Liu 2019b]
- 4-hydroxy-2-pentylquinoline-3-carboxylic acid (MC1823); Homo sapiens [Huang 2019]
- 4-hydroxy-3-[(E)-[[2-(3-iodophenyl)-1,3-benzoxazol-5-yl]imino]methyl]benzoic acid (C146); Homo sapiens [Huang 2019]
- 4-hydroxy-N'-(naphthalen-2-ylsulfonyl)benzohydrazide; Mus musculus [Leaver 2019]
- 4-methoxymethyl-2-phenyl-isothiazol-3(2H)-one; Homo sapiens [Gorsuch 2009]
- 4-methyl-2-phenylisothiazol-3(2H)-one; Homo sapiens [Gorsuch 2009]
- 4-methyl-5-methoxy-2-phenyl-isothiazol-3(2H)-one; Homo sapiens [Gorsuch 2009]
- 4-trityloxy-but-2-ynoic acid phenylamide; Homo sapiens [Gorsuch 2009]
- 5,5'-[(5-carboxy-2-oxocyclohexane-1,3-diylidene)bis(methanylylidene)]bis(2-hydroxybenzoic acid) (70.1% residual activity at 0.1 mM); Homo sapiens [Madia 2017]
- 5,5'-disulfanediylbis(1,2-thiazole) (NU9056); Homo sapiens [Huang 2019]
- 5-acetoxymethyl-2-phenylisothiazol-3(2H)-one; Homo sapiens [Gorsuch 2009]
- 5-azidomethyl-2-phenylisothiazol-3(2H)-one; Homo sapiens [Gorsuch 2009]
- 5-bromo-2-(dimethylamino)-6-tetradecylpyrimidin-4(3H)-one; Homo sapiens [Huang 2019]
- 5-bromo-2-(dimethylamino)-6-tridecylpyrimidin-4(3H)-one; Homo sapiens [Huang 2019]
- 5-bromo-N'-(3-ethoxybenzoyl)-2-fluorobenzenesulfonohydrazide; Homo sapiens [Priebbenow 2020]
- 5-butyl-2-hydroxybenzoic acid; Homo sapiens [Huang 2019]
- 5-chloro-2-(3-chloro-4-fluorophenyl)isothiazol-3(2H)-one; Homo sapiens [Dekker 2009]
- 5-chloro-2-(4-nitrophenyl)-1,2-thiazol-3(2H)-one (CCT077791); Homo sapiens [Huang 2019]
- 5-chloro-2-ethyl-4-methyl-1H-1l4,2-thiazole-1,3(2H)-dione; Homo sapiens [Huang 2019]
- 5-chloro-2-ethyl-4-methylisothiazol-3(2H)-one; Homo sapiens [Ghizzoni 2009]
- 5-chloro-2-ethyl-4-methylisothiazol-3(2H)-one-1-oxide; Homo sapiens [Ghizzoni 2009]
- 5-chloro-2-ethylisothiazol-3(2H)-one; Homo sapiens [Dekker 2009, Ghizzoni 2009]
- 5-chloro-2-ethylisothiazol-3(2H)-one-1-oxide; Homo sapiens [Ghizzoni 2009]
- 5-chloro-2-pentylisothiazol-3(2H)-one; Homo sapiens [Dekker 2009]
- 5-chloro-4-methyl-2-phenylisothiazol-3(2H)-one; Homo sapiens [Gorsuch 2009]
- 5-chloro-6-[([1-[(2R)-2-hydroxy-2-(6-methoxyquinolin-4-yl)ethyl]piperidin-4-yl]amino)methyl]-1,3-benzoxazol-2(3H)-one; Plasmodium falciparum [Kumar 2017]
- 5-decyl-2-hydroxybenzoic acid (95% inhibition at 0.05 mM); Homo sapiens [Wapenaar 2015]
- 5-hydroxy-2,3-dimethylnaphthalene-1,4-dione (PTK1); Homo sapiens [Huang 2019]
- 5-hydroxy-2-methylnaphthalene-1,4-dione (RTK1); Homo sapiens [Huang 2019]
- 5-hydroxymethyl-2-phenylisothiazol-3(2H)-one; Homo sapiens [Gorsuch 2009]
- 5-methyl-2-phenylisothiazol-3(2H)-one; Homo sapiens [Gorsuch 2009]
- 5-phenylureidomethyl-2-phenylisothiazol-3(2H)-one; Homo sapiens [Gorsuch 2009]
- 6-(4-chlorophenyl)-2-(2-(3-methylcyclopentylidene)hydrazinyl)pyrimidin-4(3H)-one; Homo sapiens [Carradori 2014]
- 6-(4-chlorophenyl)-2-(2-cyclopentylidenehydrazinyl)pyrimidin-4(3H)-one; Homo sapiens [Carradori 2014]
- 6-(4-chlorophenyl)-2-[(2E)-2-(3-methylcyclopentylidene)hydrazinyl]pyrimidin-4(3H)-one; Homo sapiens [Huang 2019]
- 6-[(4S)-5-(ethoxycarbonyl)-6-methyl-2-oxo-4-[4-(trifluoromethoxy)phenyl]-3,4-dihydropyrimidin-1(2H)-yl]hexanoic acid (ZINC40152345); Plasmodium falciparum [Kumar 2017]
- 6-[(4S)-5-(ethoxycarbonyl)-6-methyl-2-oxo-4-phenyl-3,4-dihydropyrimidin-1(2H)-yl]hexanoic acid (ZINC14246093); Plasmodium falciparum [Kumar 2017]
- 6-[(4S)-5-(ethoxycarbonyl)-6-methyl-4-(3-nitrophenyl)-2-oxo-3,4-dihydropyrimidin-1(2H)-yl]hexanoic acid; Plasmodium falciparum [Kumar 2017]
- 6-[(4S)-5-[(benzyloxy)carbonyl]-4-([1,1'-biphenyl]-4-yl)-6-methyl-2-oxo-3,4-dihydropyrimidin-1(2H)-yl]hexanoic acid (ZINC08829517); Plasmodium falciparum [Kumar 2017]
- 6-dodecyl-2-(methylsulfanyl)pyrimidin-4(3H)-one; Homo sapiens [Huang 2019]
- 6-dodecyl-2-sulfanylidene-2,3-dihydropyrimidin-4(1H)-one; Homo sapiens [Huang 2019]
- 8-benzyl-10,11-dimethoxy-5,6,7,9,14,14a-hexahydro-2H-[1,3]dioxolo[4,5-h]isoquinolino[3,2-a][2]benzazepin-8-ium bromide; Homo sapiens [Huang 2019]
- 8-benzyl-11,12-dimethoxy-5,6,7,9,14,14a-hexahydro-2H-[1,3]dioxolo[4,5-h]isoquinolino[3,2-a][2]benzazepin-8-ium bromide; Homo sapiens [Huang 2019]
- 8-benzyl-2,3,10,11-tetramethoxy-5,6,7,9-tetrahydroisoquinolino[3,2-a][2]benzazepin-8-ium chloride; Homo sapiens [Huang 2019]
- 8-benzyl-2,3,11,12-tetramethoxy-5,6,7,9-tetrahydroisoquinolino[3,2-a][2]benzazepin-8-ium bromide; Homo sapiens [Huang 2019]
- 9-[3-bromo-4-[(3-fluorophenyl)methoxy]phenyl]-3,4,6,7,9,10-hexahydroacridine-1,8(2H,5H)-dione; Homo sapiens [Huang 2019]
- 9-[4-(benzyloxy)-3-bromophenyl]-3,3,6,6-tetramethyl-3,4,6,7,9,10-hexahydroacridine-1,8(2H,5H)-dione; Homo sapiens [Huang 2019]
- [(3,7-dimethyloctyl)oxy]benzene; Homo sapiens [Huang 2019]
- [5-(4-[[(2-phenylethyl)(4-[4-[(pyrrolidin-1-yl)methyl]phenoxy]butyl)amino]methyl]phenyl)-2H-tetrazol-2-yl]acetic acid (TH1834); Homo sapiens [Huang 2019]
- [histone H4]-L-lysine12-CoA (bisubstrate inhibitor, i.e. Ac-SGRGKGGKGLGK(CoA)GGAKRHRK, competitive inhibition with respect to both acetyl-CoA and histone H4, highly specific inhibitor for histone acetyltransferase 1); Homo sapiens [Ngo 2019]
- [histone H4]-L-lysine16-CoA; Homo sapiens [Huang 2019]
- [histone H4]-L-lysine16-CoA (bisubstrate inhibitor, i.e. Ac-SGRGKGGKGLGKGGAK(CoA)RHRK); Homo sapiens [Ngo 2019]
- [histone H4]-L-lysine5-CoA (bisubstrate inhibitor, i.e. Ac-SGRGK(CoA)GGKGLGKGGAKRHRK); Homo sapiens [Ngo 2019]
- [histone H4]-L-lysine8-CoA (bisubstrate inhibitor, i.e. Ac-SGRGKGGK(CoA)GLGKGGAKRHRK); Homo sapiens [Ngo 2019]
- A-485; Homo sapiens [Liu 2019b, Fiorentino 2018]
- Ac-ARTK(me)QTARK(me)3STGGK(CoA)APRKQL; Human immunodeficiency virus 1 [Yang 2014]
- Ac-ARTK(me)QTARKSTGGK(Br)APRKQL; Human immunodeficiency virus 1 [Yang 2014]
- Ac-ARTK(me)QTARKSTGGK(CoA)APRKQL; Human immunodeficiency virus 1 [Yang 2014]
- Ac-ARTKQTARK(me)3STGGK(Sme)APRKQL; Human immunodeficiency virus 1 [Yang 2014]
- Ac-ARTKQTARKSTGGK(Br)APRKQL; Human immunodeficiency virus 1 [Yang 2014]
- Ac-ARTKQTARKSTGGK(CoA)APRKQL; Human immunodeficiency virus 1 [Yang 2014]
- Ac-L-Lys(CoA)-NH2 (bisubstrate inhibitor); Homo sapiens [Ngo 2019]
- acetylated histone H3 peptide (acetylated at Lys14, product inhibition of PCAF protein, noncompetitive against both substrates); Homo sapiens [Tanner 2000a]
- acetylated histone H3 peptide (noncompetitive versus acetyl-CoA and histone H3); Saccharomyces cerevisiae [Tanner 2000b]
- allspice hot water extract (leads to a potent anti-HAT activity since the allspice hot water extract possesses a strong inhibitory effect on p300 and CBP (40% at 0.1 ng/ml). Chromatin immunoprecipitation indicates that the acetylation of histone H3 in the PSA and B2M promoter regions was also repressed); Homo sapiens [Lee 2007]
- anacardic acid; Homo sapiens, Saccharomyces cerevisiae, Drosophila melanogaster [Mai 2006, Souto 2008, Mai 2009, Liu 2013, Wapenaar 2015, Madia 2017, Huang 2019, Fiorentino 2018, Thorsheim 2016]
- anacardic acid (10 microM inhibit histidine-tagged recombinant p300 with purified human HeLa core histone as substrate by about 95%); Homo sapiens [Ravindra 2009]
- anacardic acid (a p300HAT inhibitor); Homo sapiens [Kim 2009b]
- anacardic acid (anarcardic acid supresses TNF-induced HAT activity); Homo sapiens [Sung 2008]
- anacardic acid (reversibly and noncompetitively inhibits HAT activity with a 50% inhibitory concentration of 0.03 nM. The parasiticidal effect of anacardic acid is at least partially associated with its inhibition of PfGCN5 HAT, resulting in the disturbance of the transcription program in the parasites); Plasmodium falciparum [Cui 2008]
- anarcadic acid; Homo sapiens [Carradori 2014]
- B-homo berberine (10,11-dimethoxy-6,7-dihydro-2H,5H-[1,3]dioxolo[4,5-h]isoquinolino[3,2-a][2]benzazepin-8-ium methanesulfonate); Homo sapiens [Huang 2019]
- B-homo palmatine (2,3,10,11-tetramethoxy-6,7-dihydro-5H-isoquinolino[3,2-a][2]benzazepin-8-ium methanesulfonate); Homo sapiens [Huang 2019]
- benzyl [2-(5-chloro-3-oxoisothiazol-2(3H)-yl)ethyl]carbamate; Homo sapiens [Dekker 2009]
- BF1; Homo sapiens [Fiorentino 2018]
- bisubstrate analogue histone H3-peptide-coenzyme A; Tetrahymena thermophila [Poux 2002]
- bisubstrate analogue histone H3-peptide-coenzyme A (peptide consisting of 20 and 7 amino acid residues); Homo sapiens [Poux 2002]
- bisubstrate analogue histone H3-peptide-coenzyme A (potent inhibitor, competitive versus acetyl-CoA, non-competitive versus histone H3-peptide); Homo sapiens [Lau 2000]
- bisubstrate analogue methyl-histone H3-peptide-coenzyme A (peptide consisting of 20 and 7 amino acid residues); Homo sapiens [Poux 2002]
- Brij-58; Drosophila melanogaster [Wiegand 1981]
- Brij-58 (no inhibition); Zea mays [Eberharter 1996]

References:
[Wiegand 1981] Wiegand, R.C.; Brutlag, D.L. Histone acetylase from Drosophila melanogaster specific for H4 (1981), J. Biol. Chem., 256, 4578-4583.
[Eberharter 1996] Eberharter, A.; Lechner, T.; Goralik-Schramel, M.; Loidl, P. Purification and characterization of the cytoplasmic histone acetyltransferase B of maize embryos (1996), FEBS Lett., 386, 75-81.
[Tanner 2000a] Tanner, K.G.; Langer, M.R.; Denu, J.M. Kinetic mechanism of human histone acetyltransferase P/CAF (2000), Biochemistry, 39, 11961-11969.
[Lau 2000] Lau, O.D.; Courtney, A.D.; Vassilev, A.; Marzilli, L.A.; Cotter, R.J.; Nakatani, Y.; Cole, P.A. P300/CBP-associated factor histone acetyltransferase processing of a peptide substrate. Kinetic analysis of the catalytic mechanism (2000), J. Biol. Chem., 275, 21953-21959.
[Tanner 2000b] Tanner, K.G.; Langer, M.R.; Kim, Y.; Denu, J.M. Kinetic mechanism of the histone acetyltransferase GCN5 from yeast (2000), J. Biol. Chem., 275, 22048-22055.
[Poux 2002] Poux, A.N.; Cebrat, M.; Kim, C.M.; Cole, P.A.; Marmorstein, R. Structure of the GCN5 histone acetyltransferase bound to a bisubstrate inhibitor (2002), Proc. Natl. Acad. Sci. USA, 99, 14065-14070.
[Mai 2006] Mai, A.; Rotili, D.; Tarantino, D.; Ornaghi, P.; Tosi, F.; Vicidomini, C.; Sbardella, G.; Nebbioso, A.; Miceli, M.; Altucci, L.; Filetici, P. Small-molecule inhibitors of histone acetyltransferase activity: identification and biological properties (2006), J. Med. Chem., 49, 6897-6907.
[Lee 2007] Lee, Y.H.; Hong, S.W.; Jun, W.; Cho, H.Y.; Kim, H.C.; Jung, M.G.; Wong, J.; Kim, H.I.; Kim, C.H.; Yoon, H.G. Anti-histone acetyltransferase activity from allspice extracts inhibits androgen receptor-dependent prostate cancer cell growth (2007), Biosci. Biotechnol. Biochem., 71, 2712-2719.
[Sung 2008] Sung, B.; Pandey, M.K.; Ahn, K.S.; Yi, T.; Chaturvedi, M.M.; Liu, M.; Aggarwal, B.B. Anacardic acid (6-nonadecyl salicylic acid), an inhibitor of histone acetyltransferase, suppresses expression of nuclear factor-kappaB-regulated gene products involved in cell survival, proliferation, invasion, and inflammation through inhibition of the i (2008), Blood, 111, 4880-4891.
[Souto 2008] Souto, J.A.; Conte, M.; Alvarez, R.; Nebbioso, A.; Carafa, V.; Altucci, L.; de Lera, A.R. Synthesis of benzamides related to anacardic acid and their histone acetyltransferase (HAT) inhibitory activities (2008), ChemMedChem, 3, 1435-1442.
[Cui 2008] Cui, L.; Miao, J.; Furuya, T.; Fan, Q.; Li, X.; Rathod, P.K.; Su, X.Z.; Cui, L. Histone acetyltransferase inhibitor anacardic acid causes changes in global gene expression during in vitro Plasmodium falciparum development (2008), Eukaryot. Cell, 7, 1200-1210.
[Mai 2009] Mai, A.; Rotili, D.; Tarantino, D.; Nebbioso, A.; Castellano, S.; Sbardella, G.; Tini, M.; Altucci, L. Identification of 4-hydroxyquinolines inhibitors of p300/CBP histone acetyltransferases (2009), Bioorg. Med. Chem. Lett., 19, 1132-1135.
[Dekker 2009] Dekker, F.J.; Ghizzoni, M.; van der Meer, N.; Wisastra, R.; Haisma, H.J. Inhibition of the PCAF histone acetyl transferase and cell proliferation by isothiazolones (2009), Bioorg. Med. Chem., 17, 460-466.
[Gorsuch 2009] Gorsuch, S.; Bavetsias, V.; Rowlands, M.G.; Aherne, G.W.; Workman, P.; Jarman, M.; McDonald, E. Synthesis of isothiazol-3-one derivatives as inhibitors of histone acetyltransferases (HATs) (2009), Bioorg. Med. Chem., 17, 467-474.
[Ghizzoni 2009] Ghizzoni, M.; Haisma, H.J.; Dekker, F.J. Reactivity of isothiazolones and isothiazolone-1-oxides in the inhibition of the PCAF histone acetyltransferase (2009), Eur. J. Med. Chem., 44, 4855-4861.
[Ravindra 2009] Ravindra, K.C.; Selvi, B.R.; Arif, M.; Reddy, B.A.; Thanuja, G.R.; Agrawal, S.; Pradhan, S.K.; Nagashayana, N.; Dasgupta, D.; Kundu, T.K. Inhibition of lysine acetyltransferase KAT3B/p300 activity by a naturally occurring hydroxynaphthoquinone, plumbagin (2009), J. Biol. Chem., 284, 24453-24464.
[Kim 2009b] Kim, M.K.; Shin, J.M.; Eun, H.C.; Chung, J.H. The role of p300 histone acetyltransferase in UV-induced histone modifications and MMP-1 gene transcription (2009), PLoS ONE, 4, e4864.
[Milite 2011] Milite, C.; Castellano, S.; Benedetti, R.; Tosco, A.; Ciliberti, C.; Vicidomini, C.; Boully, L.; Franci, G.; Altucci, L.; Mai, A.; Sbardella, G. Modulation of the activity of histone acetyltransferases by long chain alkylidenemalonates (LoCAMs) (2011), Bioorg. Med. Chem., 19, 3690-3701.
[Liu 2013] Liu, Z.; Luo, X.; Liu, L.; Zhao, W.; Guo, S.; Guo, Y.; Wang, N.; He, H.; Liao, X.; Ma, W.; Zhou, H.; Zhang, T. Histone acetyltransferase p300 promotes MKL1-mediated transactivation of catechol-O-methyltransferase gene (2013), Acta Biochim. Biophys. Sin. (Shanghai), 45, 1002-1010.
[Yang 2014] Yang, C.; Ngo, L.; Zheng, Y.G. Rational design of substrate-based multivalent inhibitors of the histone acetyltransferase Tip60 (2014), ChemMedChem, 9, 537-541.
[Wapenaar 2015] Wapenaar, H.; van der Wouden, P.E.; Groves, M.R.; Rotili, D.; Mai, A.; Dekker, F.J. Enzyme kinetics and inhibition of histone acetyltransferase KAT8 (2015), Eur. J. Med. Chem., 105, 289-296.
[Carradori 2014] Carradori, S.; Rotili, D.; De Monte, C.; Lenoci, A.; D'Ascenzio, M.; Rodriguez, V.; Filetici, P.; Miceli, M.; Nebbioso, A.; Altucci, L.; Secci, D.; Mai, A. Evaluation of a large library of (thiazol-2-yl)hydrazones and analogues as histone acetyltransferase inhibitors: enzyme and cellular studies (2014), Eur. J. Med. Chem., 80, 569-578.
[Shrimp 2016] Shrimp, J.H.; Sorum, A.W.; Garlick, J.M.; Guasch, L.; Nicklaus, M.C.; Meier, J.L. Characterizing the covalent targets of a small molecule inhibitor of the lysine acetyltransferase P300 (2016), ACS Med. Chem. Lett., 7, 151-155 .
[Ngo 2019] Ngo, L.; Brown, T.; Zheng, Y.G. Bisubstrate inhibitors to target histone acetyltransferase 1 (2019), Chem. Biol. Drug Des., 93, 865-873 .
[Madia 2017] Madia, V.; Benedetti, R.; Barreca, M.; Ngo, L.; Pescatori, L.; Messore, A.; Pupo, G.; Saccoliti, F.; Valente, S.; Mai, A.; Scipione, L.; Zheng, Y.; Tintori, C.; Botta, M.; Cecchetti, V.; Altucci, L.; Di Santo, R.; Costi, R. Structure-activity relationships on cinnamoyl derivatives as inhibitors of p300 histone acetyltransferase (2017), ChemMedChem, 12, 1359-1368 .
[Kumar 2017] Kumar, A.; Bhowmick, K.; Vikramdeo, K.; Mondal, N.; Subbarao, N.; Dhar, S. Designing novel inhibitors against histone acetyltransferase (HAT  GCN5) of Plasmodium falciparum (2017), Eur. J. Med. Chem., 138, 26-37 .
[Huang 2019] Huang, M.; Huang, J.; Zheng, Y.; Sun, Q. Histone acetyltransferase inhibitors An overview in synthesis, structure-activity relationship and molecular mechanism (2019), Eur. J. Med. Chem., 178, 259-286 .
[Liu 2019b] Liu, R.; Zhang, Z.; Yang, H.; Zhou, K.; Geng, M.; Zhou, W.; Zhang, M.; Huang, X.; Li, Y. Design, synthesis, and biological evaluation of a new class of histone acetyltransferase p300 inhibitors (2019), Eur. J. Med. Chem., 180, 171-190 .
[Fiorentino 2018] Fiorentino, F.; Mai, A.; Rotili, D. Lysine acetyltransferase inhibitors structure-activity relationships and potential therapeutic implications (2018), Future Med. Chem., 10, 1067-1091 .
[Thorsheim 2016] Thorsheim, K.; Persson, A.; Siegbahn, A.; Tykesson, E.; Westergren-Thorsson, G.; Mani, K.; Ellervik, U. Disubstituted naphthyl beta-D-xylopyranosides Synthesis, GAG priming, and histone acetyltransferase (HAT) inhibition (2016), Glycoconj. J., 33, 245-257 .
[Leaver 2019] Leaver, D.; Cleary, B.; Nguyen, N.; Priebbenow, D.; Lagiakos, H.; Sanchez, J.; Xue, L.; Huang, F.; Sun, Y.; Mujumdar, P.; Mudududdla, R.; Varghese, S.; Teguh, S.; Charman, S.; White, K.; Katneni, K.; Cuellar, M.; Strasser, J.; Dahlin, J.; Walters, M. Discovery of benzoylsulfonohydrazides as potent inhibitors of the histone acetyltransferase KAT6A (2019), J. Med. Chem., 62, 7146-7159 .
[Priebbenow 2020] Priebbenow, D.L.; Leaver, D.J.; Nguyen, N.; Cleary, B.; Lagiakos, H.R.; Sanchez, J.; Xue, L.; Huang, F.; Sun, Y.; Mujumdar, P.; Mudududdla, R.; Varghese, S.; Teguh, S.; Charman, S.A.; White, K.L.; Shackleford, D.M.; Katneni, K.; Cuellar, M.; Strasser, J.M.; Dahlin, J.L.; Walters, M.A.; Street, I.P.; Monahan, B.J.; Jarman, K.E.; Jousset Sabroux, H.; Falk, H.; Chung, M.C.; Hermans, S.J.; Downer, N.L.; Parker, M.W.; Voss, A.K.; Thomas, T.; Baell, J.B. Discovery of acylsulfonohydrazide-derived inhibitors of the lysine acetyltransferase, KAT6A, as potent senescence-inducing anti-cancer agents (2020), J. Med. Chem., 63, 4655-4684 .